darbufelone
organism not stated, Comparative Toxicogenomics Database, MeSH C109268

Darbufelone results in decreased activity of protein:
- ALOX5 (PMID 21341744)
